MNXR202257: reaction in the MetaNetX namespace

Reaction: 2'cADPR + H(+) + nicotinamide = NAD(+)
Mass and charge balanced.
Compounds:
- 2'cADPR (MNXM1378700; chebi:194248), C15H19N5O13P2, charge -2, SMILES NC1=NC=NC2=C1N=CN2[C@@H]1O[C@@H]2COP(=O)([O-])OP(=O)([O-])OC[C@H]3O[C@@H](O[C@@H]1[C@@H]2O)[C@H](O)[C@@H]3O
- H(+) (MNXM1; mnx:PROTON), H, charge 1, SMILES [H+]
- nicotinamide (MNXM216; chebi:17154), C6H6N2O, charge 0, SMILES NC(=O)C1=CC=CN=C1
- NAD(+) (MNXM8; chebi:57540), C21H26N7O14P2, charge -1, SMILES NC(=O)C1=CC=C[N+]([C@@H]2O[C@H](COP(=O)([O-])OP(=O)([O-])OC[C@H]3O[C@@H](N4C=NC5=C4N=CN=C5N)[C@H](O)[C@@H]3O)[C@@H](O)[C@H]2O)=C1

The same reaction in each source database:
- Rhea 75299: NAD(+) = 2'cADPR + nicotinamide + H(+)
